RHEA:46568: hex-5-enoyl-[acyl-carrier protein] acetylenase

Enzyme classification: EC 1.14.19.40, hex-5-enoyl-[acyl-carrier protein] acetylenase
Equation: 5-hexenoyl-[ACP] + 2 reduced [2Fe-2S]-[ferredoxin] + O2 + 2 H(+) = 5-hexynoyl-[ACP] + 2 oxidized [2Fe-2S]-[ferredoxin] + 2 H2O
Left side:
- 5-hexenoyl-[ACP]: GENERIC:11591; reactive part O-[S-5-hexenoylpantetheine-4'-phosphoryl]serine residue (CHEBI:86298)
- O2 [dioxygen]: CHEBI:15379; formula O2, charge 0; SMILES O=O
- 2 x reduced [2Fe-2S]-[ferredoxin]: GENERIC:10001; reactive part [2Fe-2S](1+) (CHEBI:33738)
- 2 x H(+) [hydron]: CHEBI:15378; formula H, charge 1; SMILES [H+]
Right side:
- 5-hexynoyl-[ACP]: GENERIC:11592; reactive part O-[S-5-hexynoylpantetheine-4'-phosphoryl]serine residue (CHEBI:86299)
- 2 x oxidized [2Fe-2S]-[ferredoxin]: GENERIC:10000; reactive part [2Fe-2S](2+) (CHEBI:33737)
- 2 x H2O [water]: CHEBI:15377; formula H2O, charge 0; SMILES O
Reaction SMILES (left to right): *N[C@@H](COP(=O)([O-])OCC(C)(C)[C@@H](O)C(=O)NCCC(=O)NCCSC(=O)CCCC=C)C(*)=O.S1[Fe]S[Fe+]1.S1[Fe]S[Fe+]1.O=O.[H+].[H+]>>*N[C@@H](COP(=O)([O-])OCC(C)(C)[C@@H](O)C(=O)NCCC(=O)NCCSC(=O)CCCC#C)C(*)=O.S1[Fe+]S[Fe+]1.S1[Fe+]S[Fe+]1.[H]O[H].[H]O[H]
Status: approved, chemically balanced.
Cross-references: MetaCyc RXN-16464

Enzymes curated in Swiss-Prot (1 proteins, 1 organisms):
- Moorena producens (strain JHB): jamB, Hex-5-enoyl-[acyl-carrier protein] acetylenase (Q6E7K8; physiological direction left-to-right; experimental; PMID:25531891)

Literature: PMID:25531891
